GPR31: pathway-derived functional interactions
Reactome functional interaction network. Organism: Homo sapiens.

GPR31 is functionally linked, without direction, to [same complex, shared input] GNAI1, GNAI2, GNAI3, GNAT3, GNB1, GNG2.
GPR31 is inhibited by (-) [inhibition] GPSM1, GPSM3.